EC 3.4.23.16: HIV-1 retropepsin (BRENDA) (part 2 of 19)
Reaction: specific for a P1 residue that is hydrophobic, and P1' variable, but often Pro

Protein (continued):
- i.e. HIV-1; Human immunodeficiency virus 1 [Guo 2005, Clemente 2004, Toth 2006, Hamada 2004, Specker 2006, Tie 2005, Dunn 2004, Surleraux 2005, Skalova 2006, Tie 2004, Liu 2005, Liu 2006, Shuman 2004, Kovalskyy 2005, Ozer 2006]
- produced in Escherichia coli; Human immunodeficiency virus 1, Human immunodeficiency virus 1 HXB2 [Davis 1996]
- subtype G; Human immunodeficiency virus 1 [Gonzalez 2008]
- subtypes B and F1; Human immunodeficiency virus 1 [Dumans 2009]
- the enzyme is chemically synthesized; Human immunodeficiency virus 1 [Miller 1989]
- gag-pol (P03367); Human immunodeficiency virus 1 [Ishima 2001, Kozisek 2008, Ishima 2010]
- gag-pol (P03369); Human immunodeficiency virus 1 [Rose 1996, Wlodawer 1989, Abbenante 1995, March 1996, Ali 2010]
- gag-pol (P04585); Human immunodeficiency virus 1 [Louis 2003]
- gag-pol (P04587) (Gag-Pol polyprotein; HIV-1); Human immunodeficiency virus 1 [Triki 2018]
- gag-pol (P04587) (Gag-Pol polyprotein; HIV-1 BH5 isolate); Human immunodeficiency virus 1 [Cong 2018]
- gag-pol (P04587) (i.e. HIV-1); Human immunodeficiency virus 1 [Bagossi 2005]
- gag-pol (Q90VT5) (Gag polyprotein); Human immunodeficiency virus 1 [Bandaranayake 2008]
- pol (Q5RZ08); Human immunodeficiency virus 1 [Agniswamy 2019, Windsor 2018, Laco 2015]
- pol (Q7SSE3); Human immunodeficiency virus 1 [Tie 2012]
- pol (Q7SSI0); Human immunodeficiency virus 1 [Gerlits 2017, Lv 2017, Olajuyigbe 2016, Yu 2015]

Reaction and mechanism:
- specific for a P1 residue that is hydrophobic, and P1' variable, but often Pro (flap closing and conformational change mechanism induced by substrate binding in HIV-1 aspartic protease, flap conformations in the active site during the catalytic cycle, molecular dynamic simulations, overview); Human immunodeficiency virus 1 [Toth 2006]
- specific for a P1 residue that is hydrophobic, and P1' variable, but often Pro (proteolysis mechanism whereby only one active site Asp is initially protonated. The steps of this mechanism are: asymmetric binding of the substrate, hydration of the peptidic carbonyl by an active site water, proton translocation between the active site Asp residue simultaneously with carbonyl hydration); Human immunodeficiency virus 1 [Silva 1996]
- specific for a P1 residue that is hydrophobic, and P1' variable, but often Pro (the active site structure and conformational flexibility); Human immunodeficiency virus 1 [Kovalskyy 2005]
- specific for a P1 residue that is hydrophobic, and P1' variable, but often Pro (the kinetic mechanism of HIV-1 protease is random, in which products bind to form both binary and ternary enzyme-product complexes, depending on the substrate used); Human immunodeficiency virus 1 [Meek 1994]

Natural substrates and products:
- Arg-Val-Leu-Ala-Glu-Ala-Met mimics the real substrate; Human immunodeficiency virus 1 [Genoni 2010]
- regulation of the protease in the viral life cycle: transframe region flanking the N-terminus of the protease may function as a negative regulator for protein folding and dimerization. The low dimer stability of the protease precursor relative to that of the mature enzyme is an ideal way of preventing the emergence of enzymatic functions until assembly of the viral particle is complete; Human immunodeficiency virus 1 [Louis 1999b]
- the enzyme facilitates viral maturation by cleaving ten asymmetric and nonhomologous sequences in the Gag and Pol polyproteins; Human immunodeficiency virus 1 [Prabu-Jeyabalan 2002]
- the enzyme is essential for the replication of the virus; Human immunodeficiency virus 1 [Yamazaki 1994]
- the enzyme is involved in regulation of the incorporation of reverse transcriptase in the viral early assembly complex comprising reverse transcriptase, genomic RNA, Gag, Gag-Pol, tRNALys, and lysyl tRNA synthetase, HIV-1 protease activity is negatively regulated by the lysyl tRNA synthetase; Human immunodeficiency virus 1 [Guo 2005]
- the enzyme is responsible for the processing of gag and gag-pol polyprotein precursors to produce structural proteins and enzymes for the mature virus; Human immunodeficiency virus 1 [Hong 1998a]
- the enzyme plays an essential role in the late-stage maturation step of the virus replication cycle. HIV-1 proteinase autocatalyzes its own cleavage from the Pr165 polyprotein precursor and then cleaves both polyproteins at other specific sites to produce mature proteins; Human immunodeficiency virus 1 [Blundell 1990]
- eIF4GI + H2O -> ? (perhaps cleavage of eIF4G is an event that contributes to a more efficient translation of the genomic HIV-1 mRNA, proteolysis of eIF4GI inhibits protein synthesis directed by capped mRNAs but allows internal ribosome entry site-driven translation, purified enzyme cleaves at positions 678-679, 681-682 and 1086-1087, separating the three domains of the initiation factor); Human immunodeficiency virus 1 [Ventoso 2001]
- Gag polyprotein + H2O -> ?; Human immunodeficiency virus 1 [Liu 2005, Newell 2011, Ozen 2011, He 2011, Tie 2012, Ishima 2010, Hu 2020, Gerlits 2017, Potempa 2018, Lv 2017, Olajuyigbe 2016, Deshmukh 2017, Yu 2015]
- Gag polyprotein + H2O -> ? (substrate sites, overview); Human immunodeficiency virus 1 [Ozer 2006]
- Gag polyprotein + H2O -> matrix-capsid polyprotein + ? (Gag polyprotein with cleavage-site P12-P5/P5'-P12' residues); Human immunodeficiency virus 1 [Laco 2015]
- Gag precursor polyprotein + H2O -> mature Gag polyprotein + ?; Human immunodeficiency virus 1 [Palese 2017]
- Gag protein + H2O -> ? (proteolytic cleavage in the host cell cytoplasm); Human immunodeficiency virus 1 [Guo 2005]
- Gag-Pol polyprotein + H2O -> ?; Human immunodeficiency virus 1 [Liu 2005, Lentini 2010, Newell 2011, Deng 2011, Ozen 2011, He 2011, Tie 2012, Ishima 2010, Olajuyigbe 2016]
- Gag-Pol polyprotein + H2O -> ? (proteolytic cleavage in the host cell cytoplasm); Human immunodeficiency virus 1 [Guo 2005]
- Gag-Pol precursor polyprotein + H2O -> mature Gag-Pol polyprotein + ?; Human immunodeficiency virus 1 [Palese 2017]
- Gag-pro-pol polyprotein + H2O -> ?; Human immunodeficiency virus 1 [Hu 2020]
- GagPol polyprotein + H2O -> ?; Human immunodeficiency virus 1 [Toth 2006]
- matrix-capsid polyprotein + H2O -> DTGNNSQVSQNY + PIVQNLQGQMVH (i.e. DTGNNSQVSQNYPIVQNLQGQMVH); Human immunodeficiency virus 1 [Laco 2015]
- nucleocapsid protein + H2O -> ?; Human immunodeficiency virus 1 [Thomas 2006]
- Pol polyprotein + H2O -> ? (substrate sites, overview); Human immunodeficiency virus 1 [Ozer 2006]
- Poly(A)-binding protein + H2O -> ?; Human immunodeficiency virus 1 [Castello 2009]
- translation initiation factor eIF4GI + H2O -> ?; Human immunodeficiency virus 1 [Castello 2009]

Substrates and products:
- amino acid preferences for the critical P2' substrate binding subsite in type 1 cleavage sites, molecular modeling and phylogenetic comparison, overview; Human immunodeficiency virus 1 [Bagossi 2005]
- artificial neural network method for predicting HIV protease cleavage sites in protein; Human immunodeficiency virus 1 [Cai 1998]
- autocatalytic maturation, two temporally regulated N-terminal cleavages, first at the native TFP/p6pol followed by cleavage at the p6pol/PR, are crucial for protease maturation and enzymatic activity; Human immunodeficiency virus 1 [Vance 1997]
- autoprocessing of the mature protease from the precursor can either occur in two steps at pH values of 4 to 6 or in a single step above pH 6; Human immunodeficiency virus 1 [Louis 1999b]
- comparison of protease specificities for P1, P3, P4 cleaving positions of proteases of HIV-1, HIV-2, equine infectious anemia virus, avian myeloblastosis virus, Mason-Pfizer monkey virus, mouse mammary tumor virus, Moloney murine leukemia virus, human T-lymphotropic virus type 1, bovine leukemia virus, walleye dermal sarcoma virus, and human foamy virus. The retroviral proteases have similar preferences for Phe and Tyr for the P1 position in this sequence context. The sizes of the P3 and P4 residues appear to be a major contributor for specificity; Human immunodeficiency virus 1 [Eizert 2008]
- insertion of human immunodeficiency virus type 1 protease substrate sequences into the permissive sites converts thymidylate synthase to an HIV-1 protease substrate; Human immunodeficiency virus 1 [Louis 1999a]
- molecular basis for substrate recognition and drug resistance; Human immunodeficiency virus 1 [Tie 2005]
- replacement of the P1 amino acid of human immunodeficiency virus type 1 Gag processing sites can inhibit or enhance the rate of cleavage by the viral protease; Human immunodeficiency virus 1 [Pettit 2002]
- sequences surrounding HIV-1 protease cleavage sites in several viral and nonviral protein substrates. No amino acid is required at any of the eight positions of the substrate. The highest preference is seen for glutamate at P2' followed by Phe at P1; Human immunodeficiency virus 1 [Tomasselli 1994]
- substrate and cleavage site sequence specificity, overview, drug resistance occasionally confers a change in substrate specificity, prediction of substrate specificity by three-dimensional structure analysis, detailed overview; Human immunodeficiency virus 1 [Ozer 2006]
- substrate specificity and kinetics of wild-type and mutant enzymes, overview; Human immunodeficiency virus 1 [Liu 2005]
- the cleavage site involves a Phe or Tyr as the N-terminal P1 side and a Pro as the C-terminal P1' side of the scissile bond; Human immunodeficiency virus 1 [Vacca 1994]
- the enzyme exhibits autoprocessing; Human immunodeficiency virus 1 [Yamazaki 1994]
- the enzyme prefers to have large hydrophobic amino acids flanking the scissile bond. When P1' is proline, the P2 side chain interacts with a polar region in the S2 subsite of the enzyme, while the P2' amino acid interacts with a hydrophobic region of the S2' subsite. When P1' is not proline, the orientations of the P2 and P2' side chains with respect to the scissile bond are reversed. P2 residues interact with a hydrophobic face of the S2 subsite, while the P2' amino acid usually engages hydrophilic amino acids in the S2' subsite; Human immunodeficiency virus 1 [Potempa 2018]
- the minimum length of effective HIV-1 protease substrate is seven amino acid residues; Human immunodeficiency virus 1 [Stebbins 1994]
- 2-aminobenzoyl-Thr-Ile-Nle-4-nitro-Phe-Gln-Arg-NH2 + H2O -> 2-aminobenzoyl-Thr-Ile-Nle + 4-nitro-Phe-Gln-Arg-NH2; Human immunodeficiency virus 1 [Chang 2010]
- 2-aminobenzoyl-Thr-Ile-Nle-p-nitro-Phe-Gln-Arg-NH2 + H2O -> 2-aminobenzoyl-Thr-Ile-Nle + p-nitro-Phe-Gln-Arg-NH2; Human immunodeficiency virus 1 [Chang 2010]
- 2-aminobenzoyl-TI-Nle-Phe(NO2)-ER + H2O -> 2-aminobenzoyl-Thr-Ile-Nle + Phe(NO2)-Glu-Arg; Human immunodeficiency virus 1 [Szeltner 1996a]
- 2-aminobenzoyl-TI-Nle-Phe(NO2)-QR + H2O -> 2-aminobenzoyl-Thr-Ile-Nle + Phe(NO2)-Gln-Arg; Human immunodeficiency virus 1 [Szeltner 1996a]
- 2-aminobenzoyl-TI-Nle-Phe(NO2)-QR-NH2 + H2O -> 2-aminobenzoyl-Thr-Ile-Nle + Phe(NO2)-Gln-Arg-NH2 (the enzyme reacts with the substrate to give an initial enzyme-substrate complex that isomerizes to a kinetically competent intermediate EX); Human immunodeficiency virus 1 [Porter 2002]
- 4-(4-(dimethylamino)phenylazo)benzoyl-SQNYPIVQ-5-((2-aminoethyl)amino)naphthalene-1-sulfonic acid + H2O -> ?; Human immunodeficiency virus 1 [Short 2000]
- Abz-Ala-Arg-Val-Nle-(p-nitro)Phe-Phe-Glu-Ala-Nle-NH2 + H2O -> Abz-Ala-Arg-Val-Nle + (p-nitro)Phe-Phe-Glu-Ala-Nle-NH2; Human immunodeficiency virus 1 [Boettcher 2008]
- Abz-Arg-Val-Nle-(p-nitro)Phe-Phe-Glu-Ala-Nle-NH2 + H2O -> Abz-Arg-Val-Nle + (p-nitro)Phe-Phe-Glu-Ala-Nle-NH2; Human immunodeficiency virus 1 [Boettcher 2008]
- Abz-KARV-Nle-Phe(NO2)-EA-Nle-NH2 + H2O -> Abz-KARV-Nle + Phe(NO2)-EA-Nle-NH2; Human immunodeficiency virus 1 [Short 2000]
- Abz-Lys-Ala-Arg-Val-Nle-(p-nitro)Phe-Phe-Glu-Ala-Nle-NH2 + H2O -> Abz-Lys-Ala-Arg-Val-Nle + (p-nitro)Phe-Phe-Glu-Ala-Nle-NH2; Human immunodeficiency virus 1 [Boettcher 2008]
- Abz-Thr-Ile-Nle-(p-nitro)Phe-Gln-Arg-NH2 + H2O -> Abz-Thr-Ile-Nle + (p-nitro)Phe-Gln-Arg-NH2; Human immunodeficiency virus 1 [Liu 2008, Boettcher 2008]
- Abz-Thr-Ile-Nle-4-nitro-Phe-Gln-Arg-NH2 + H2O -> Abz-Thr-Ile-Nle + 4-nitro-Phe-Gln-Arg-NH2 (the fluorogenic peptide substrate); Human immunodeficiency virus 1 [Specker 2006]
- Abz-Thr-Ile-Nle-Phe(NO2)-Gln-Arg + H2O -> Abz-Thr-Ile-Nle + Phe(NO2)-Gln-Arg; Human immunodeficiency virus 1 [Bonini 2010]
- Abz-Thr-Nle-Phe(NO2)-QR-NH2 + H2O -> Abz-Thr-Ile-Nle + Phe(NO2)-Gln-Arg-NH2; Human immunodeficiency virus 1 [Tossi 2003]
- Ac-ARALAE-NH2 + H2O -> Ac-ARAL + AE-NH2; Human immunodeficiency virus 1 [Hellen 1994]
- Ac-ATIMMQR-NH2 + H2O -> Ac-ATIM + MQR-NH2; Human immunodeficiency virus 1 [Hellen 1994]
- Ac-HGWILAEHGD-NH2 + H2O -> Ac-HGWIL + AEHGD-NH2; Human immunodeficiency virus 1 [Meek 1994]
- Ac-KASQ(p-nitrophenylalanine)PPV-NH2 + H2O -> Ac-KASQ + (4-nitro)FPPV-NH2; Human immunodeficiency virus 1 [Hellen 1994]
- Ac-RASQNYPVV-NH2 + H2O -> Ac-RASQNY + PVV-NH2; Human immunodeficiency virus 1 [Meek 1994]
- Ac-RKILFLDG-NH2 + H2O -> Ac-RKIL + FLDG-NH2; Human immunodeficiency virus 1 [Meek 1994]
- Ac-SQNYFLDG-NH2 + H2O -> Ac-SQNY + FLDG-NH2; Human immunodeficiency virus 1 [Meek 1994]
- Ac-SQNYPIV-NH2 + H2O -> Ac-SQNY + PIV-NH2; Human immunodeficiency virus 1 [Komai 1997]
- Ac-SQNYPVV-NH2 + H2O -> Ac-SQNY + PVV-NH2; Human immunodeficiency virus 1 [Meek 1994]
- Ac-SQNYPVVR + H2O -> Ac-SQNY + PVVR; Human immunodeficiency virus 1 [Lin 1994]
- Ac-SQSYPVV-NH2 + H2O -> Ac-SQSY + PVV-NH2; Human immunodeficiency virus 1 [Meek 1994]
- Ac-TIMMQR-NH2 + H2O -> Ac-TIM + MQR-NH2; Human immunodeficiency virus 1 [Miller 1989]
- Ac-VSQNYPIV-NH2 + H2O -> Ac-VSQNY + PIV-NH2; Human immunodeficiency virus 1 [Hellen 1994]
- Ac-YRARVFFVRAAK-biotin + H2O -> ?; Human immunodeficiency virus 1 [Hellen 1994]
- acetyl-KDKTK-Abz-VLF-NO2-VQPKK-NH2 + H2O -> acetyl-KDKTK-Abz-VL + F-NO2-VQPKK-NH2; Human immunodeficiency virus 1 [Laco 2015]
- AETFYVDG + H2O -> ?; Human immunodeficiency virus 1 [Tomasselli 1994]
- AETFYVDG + H2O -> AETF + YVDG; Human immunodeficiency virus 1 [Lv 2017]
- AETFYVDGAA + H2O -> AETF + YVDGAA; Human immunodeficiency virus 1 [Ishima 2001, Das 2006]
- Arg-Glu(EDANS)-Ser-Gln-Asn-Tyr-Pro-Ile-Val-Gln Lys-(DABCYL)-Arg + H2O -> ?; Human immunodeficiency virus 1 [Ali 2010]
- Arg-Glu(EDANS)-Ser-Gln-Asn-Tyr-Pro-Ile-Val-Gln-Lys(DABCYL)-Arg + H2O -> ?; Human immunodeficiency virus 1 [Jochim 2009, Waibel 2009]
- Arg-Glu-[5-[(2'-aminoethyl)-amino]naphthalenesulfonyl]-Ser-Gln-Asn-Tyr-Pro-Ile-Val-Gln-Lys-[4-[[4'-(dimethylamino)phenyl]azo]-benzoyl]-Arg + H2O -> ?; Human immunodeficiency virus 1 [Vance 1997]
- Arg-Pro-Gly-Asn-Phe-Leu-Gln-Ser-Arg-Pro + H2O -> ? (decameric p1-p6 peptide); Human immunodeficiency virus 1 [Bandaranayake 2008]
- ARVLAEAM + H2O -> ARVL + AEAM; Human immunodeficiency virus 1 [Tomasselli 1994, Beck 2002, Lv 2017]
- ATHDVY-Phe(NO2)-VRKA + H2O -> ATHDVY + Phe(NO2)-VRKA; Human immunodeficiency virus 1 [Beck 2002]
- ATHNVY-Phe(NO2)-VRKA + H2O -> ATHNVY + Phe(NO2)-VRKA; Human immunodeficiency virus 1 [Beck 2002]
- ATHQVY-Phe(NO2)-VRKA + H2O -> ATHQVY + Phe(NO2)-VRKA; Human immunodeficiency virus 1 [Beck 2002]
- ATHRVY-Phe(NO2)-VRKA + H2O -> ATHRVY + Phe(NO2)-VRKA; Human immunodeficiency virus 1 [Beck 2002]
- ATHVVY-Phe(NO2)-VRKA + H2O -> ATHVVY + Phe(NO2)-VRKA; Human immunodeficiency virus 1 [Beck 2002]
- ATHYVY-Phe(NO2)-VRKA + H2O -> ATHYVY + Phe(NO2)-VRKA; Human immunodeficiency virus 1 [Beck 2002]
- ATIMMQRG + H2O -> ATIM + MQRG; Human immunodeficiency virus 1 [Tomasselli 1994, Lv 2017]
- B-chain of oxidized insulin + H2O -> ?; Human immunodeficiency virus 1 [Athauda 1993]
- beta-secretase + H2O -> truncated beta-secretase protein + peptide E25-F39 (expression of beta-secretase in mammalian host cells leads to full-length pro-form and the processed enzyme missing the first 24 amino acids and beginning with residue E25. Protease treatment of the mixture results in complete cleavage of the F39-V40 bond); Human immunodeficiency virus 1 [Emmons 2008]
- beta-secretase precursor protein + H2O -> truncated beta-secretase protein + peptide T1-F39 (expression of beta-secretase in mammalian host cells leads to full-length pro-form and the processed enzyme missing the first 24 amino acids and beginning with residue E25. Protease treatment of the mixture results in complete cleavage of the F39-V40 bond); Human immunodeficiency virus 1 [Emmons 2008]
- capsid-p2 protein + H2O -> ?; Human immunodeficiency virus 1 [Ozen 2011]
- CTLNFPISP + H2O -> CTLNF + PISP; Human immunodeficiency virus 1 [Ishima 2001]
- DABCYL-(gamma-Abu)-Ser-Gln-Asn-Tyr-Pro-Ile-Val-Gln-EDANS + H2O -> ?; Human immunodeficiency virus 1 [Mahalingam 2010]
- DCAWLEAQ + H2O -> DCAW + LEAQ; Human immunodeficiency virus 1 [Lv 2017]
- DTVIEEMS + H2O -> DTVI + EEMS; Human immunodeficiency virus 1 [Mildner 1994]

References:
[Rose 1996] Rose, R.B.; Craik, C.S.; Douglas, N.L.; Stroud, R.M. Three-dimensional structures of HIV-1 and SIV protease product complexes (1996), Biochemistry, 35, 12933-12944.
[Miller 1989] Miller, M.; Schneider, J.; Sathyanarayana, B.K.; Toth, M.V.; Marshall, G.R.; Clawson, L.; Selk, L.; Kent, S.B.H.; Wlodawer, A. Structure of complex of synthetic HIV-1 protease with a substrate-based inhibitor at 2.3 A resolution (1989), Science, 246, 1149-1152.
[Stebbins 1994] Stebbins, J.; Debouck, C. Expression systems for retroviral proteases (1994), Methods Enzymol., 241, 3-16.
[Hellen 1994] Hellen, C.U.T. Assay methods for retroviral proteases (1994), Methods Enzymol., 241, 46-58.
[Meek 1994] Meek, T.D.; Rodriguez, E.J.; Angeles, T.S. Use of steady state kinetic methods to elucidate the kinetic and chemical mechanisms of retroviral proteases (1994), Methods Enzymol., 241, 127-156.
[Lin 1994] Lin, X.L.; Lin, Y.Z.; Tang, J. Relationships of human immunodeficiency virus protease with eukaryotic aspartic proteases (1994), Methods Enzymol., 241, 195-224.
[Tomasselli 1994] Tomasselli, A.G.; Heinrikson, R.L. Specificity of retroviral proteases: an analysis of viral and nonviral protein substrates (1994), Methods Enzymol., 241, 279-301.
[Vacca 1994] Vacca, J.P. Design of tight-binding inhibitors (1994), Methods Enzymol., 241, 311-334.
[Athauda 1993] Athauda, S.B.P.; Ido, E.; Arakawa, H.; Nishigai, M.; Kyushiki, H.; Yoshinaka, Y.; Takahashi, T.; Ikai, A.; Tang, J.; Takahashi, K. Entrapment and inhibition of human immunodeficiency virus proteinase by alpha 2-macroglobulin and structural changes in the inhibitor (1993), J. Biochem., 113, 742-746.
[Blundell 1990] Blundell, T.L.; Lapatto, R.; Wilderspin, A.F.; Hemmings, A.M.; Hobart, P.M.; Danley, D.E.; Whittle, P.J. The 3-D structure of HIV-1 proteinase and the design of antiviral agents for the treatment of AIDS (1990), Trends Biochem. Sci., 15, 425-430.
[Yamazaki 1994] Yamazaki, T.; Nicholson, L.K.; Torchia, D.A.; Wingfield, P.; Stahl, S.J.; Kaufman, J.D.; Eyerman, C.J.; Hodge, C.N.; Lam, P.Y.S.; Ru, Y.; Jadhav, P.K.; Chang, C.H.; Weber, P.C. NMR and X-Ray evidence that the HIV protease catalytic aspartyl groups have an essential role in the complex formed by the protease and a non-peptide cyclic urea-based inhibitor (1994), J. Am. Chem. Soc., 116, 10791-10792.
[Mildner 1994] Mildner, A.M.; Rothrock, D.J.; Leone, J.W.; Bannow, C.A.; Lull, J.M.; Reardon, I.M.; Sarcich, J.L.; Howe, W.J.; Tomich, C.S.C.; Smith, C.W.; Heinrikson, R.L.; Tomasselli, A.G. The HIV-1 protease as enzyme and substrate: mutagenesis of autolysis sites and generation of a stable mutant with retained kinetic properties (1994), Biochemistry, 33, 9405-9413.
[Beck 2002] Beck, Z.Q.; Morris, G.M.; Elder, J.H. Defining HIV-1 protease substrate selectivity (2002), Curr. Drug Targets Infect. Disord., 2, 37-50.
[Komai 1997] Komai, T.; Yagi, R.; Suzuki-Sunagawa, H.; Ishikawa, Y.; Kasuya, A.; Miyamoto, S.; Handa, H.; Nishigaki, T. Inhibition of HIV-1 protease by oxim derivatives (1997), Biochem. Biophys. Res. Commun., 230, 557-561.
[Davis 1996] Davis, D.A.; Dorsey, K.; Wingfield, P.T.; Stahl, S.J.; Kaufman, J.; Fales, H.M.; Levine, R.L. Regulation of HIV-1 protease activity through cysteine modification (1996), Biochemistry, 35, 2482-2488.
[Silva 1996] Silva, A.M.; Cachau, R.E.; Sham, H.L.; Erickson, J.W. Inhibition and catalytic mechanism of HIV-1 aspartic protease (1996), J. Mol. Biol., 255, 321-346.
[Hong 1998a] Hong, L.; Zhang, C.; Hartsuck, J.A.; Foundling, S.; Tang, J. X-ray crystallographic studies of the structure-function relationships of HIV-1 protease (1998), Adv. Exp. Med. Biol., 436, 59-63.
[Short 2000] Short, G.F., 3rd; Laikhter, A.L.; Lodder, M.; Shayo, Y.; Arslan, T.; Hecht, S.M. Probing the S1/S1' substrate binding pocket geometry of HIV-1 protease with modified aspartic acid analogues (2000), Biochemistry, 39, 8768-8781.
[Porter 2002] Porter, D.J.; Hanlon, M.H.; Furfine, E.S. HIV-1 protease: characterization of a catalytically competent enzyme-substrate intermediate (2002), Biochemistry, 41, 1302-1307.
[Tossi 2003] Tossi, A.; Benedetti, F.; Norbedo, S.; Skrbec, D.; Berti, F.; Romeo, D. Small hydroxyethylene-based peptidomimetics inhibiting both HIV-1 and C. albicans aspartic proteases (2003), Bioorg. Med. Chem., 11, 4719-4727.
[Cai 1998] Cai, Y.D.; Yu, H.; Chou, K.C. Artificial neural network method for predicting HIV protease cleavage sites in protein (1998), J. Protein Chem., 17, 607-615.
[Szeltner 1996a] Szeltner, Z.; Polgar, L. Rate-determining steps in HIV-1 protease catalysis. The hydrolysis of the most specific substrate (1996), J. Biol. Chem., 271, 32180-32184.
[Prabu-Jeyabalan 2002] Prabu-Jeyabalan, M.; Nalivaika, E.; Schiffer, C.A. Substrate shape determines specificity of recognition for HIV-1 protease: analysis of crystal structures of six substrate complexes (2002), Structure, 10, 369-381.
[Vance 1997] Vance, J.E.; LeBlanc, D.A.; Wingfield, P.; London, R.E. Conformational selectivity of HIV-1 protease cleavage of X-Pro peptide bonds and its implications (1997), J. Biol. Chem., 272, 15603-15606.
[Louis 1999a] Louis, J.M.; Wondrak, E.M.; Kimmel, A.R.; Wingfield, P.T.; Nashed, N.T. Proteolytic processing of HIV-1 protease precursor, kinetics and mechanism (1999), J. Biol. Chem., 274, 23437-23442.
[Ishima 2001] Ishima, R.; Ghirlando, R.; Tozser, J.; Gronenborn, A.M.; Torchia, D.A.; Louis, J.M. Folded monomer of HIV-1 protease (2001), J. Biol. Chem., 276, 49110-49116.
[Louis 2003] Louis, J.M.; Ishima, R.; Nesheiwat, I.; Pannell, L.K.; Lynch, S.M.; Torchia, D.A.; Gronenborn, A.M. Revisiting monomeric HIV-1 protease. Characterization and redesign for improved properties (2003), J. Biol. Chem., 278, 6085-6092.
[Pettit 2002] Pettit, S.C.; Henderson, G.J.; Schiffer, C.A.; Swanstrom, R. Replacement of the P1 amino acid of human immunodeficiency virus type 1 Gag processing sites can inhibit or enhance the rate of cleavage by the viral protease (2002), J. Virol., 76, 10226-10233.
[Louis 1999b] Louis, J.M.; Clore, G.M.; Gronenborn, A.M. Autoprocessing of HIV-1 protease is tightly coupled to protein folding (1999), Nat. Struct. Biol., 6, 868-875.
[Ventoso 2001] Ventoso, I.; Blanco, R.; Perales, C.; Carrasco, L. HIV-1 protease cleaves eukaryotic initiation factor 4G and inhibits cap-dependent translation (2001), Proc. Natl. Acad. Sci. USA, 98, 12966-12971.
[Wlodawer 1989] Wlodawer, A.; Miller, M.; Jaskolski, M.; Snthyanarayana, B.K.; Baldwin, E. Weber, I.T.; Selk, L.M.; Clawson, L.; Schneider, J.; Kent, S.B.H.: Conserved folding in retroviral proteases:crystal structure of a synthetic HIV-1 protease (1989), Science, 245, 616-621.
[Abbenante 1995] Abbenante, G.; March, D.R.; Bergman, D.A.; Hunt, P.A.; Garnham, B.; Dancer, R.J.; Martin, J.L.; Fairlie, D.P. Regioselective structural and functional mimicry of peptides -design of hydrolytically-stable cyclic peptidomimetic inhibitors of HIV-1 protease (1995), J. Am. Chem. Soc., 117, 10220-10226.
[March 1996] March, D.R.; Abbenante, G.; Bergman, D.A.; Brinkworth, R.I.; Wickramasinghe, W.; Begun, J.; Martin, J.L.; Fairlie, D.P. Substrate-based cyclic peptidomimetics of Phe-Ile-Val that inhibit HIV-1 protease using a novel enzyme-binding mode (1996), J. Am. Chem. Soc., 118, 3375-3379.
[Guo 2005] Guo, F.; Gabor, J.; Cen, S.; Hu, K.; Mouland, A.J.; Kleiman, L. Inhibition of cellular HIV-1 protease activity by lysyl-tRNA synthetase (2005), J. Biol. Chem., 280, 26018-26023.
[Clemente 2004] Clemente, J.C.; Moose, R.E.; Hemrajani, R.; Whitford, L.R.; Govindasamy, L.; Reutzel, R.; McKenna, R.; Agbandje-McKenna, M.; Goodenow, M.M.; Dunn, B.M. Comparing the accumulation of active- and nonactive-site mutations in the HIV-1 protease (2004), Biochemistry, 43, 12141-12151.
[Toth 2006] Toth, G.; Borics, A. Closing of the flaps of HIV-1 protease induced by substrate binding: a model of a flap closing mechanism in retroviral aspartic proteases (2006), Biochemistry, 45, 6606-6614.
[Hamada 2004] Hamada, Y.; Matsumoto, H.; Yamaguchi, S.; Kimura, T.; Hayashi, Y.; Kiso, Y. Water-soluble prodrugs of dipeptide HIV protease inhibitors based on O-> N intramolecular acyl migration: Design, synthesis and kinetic study (2004), Bioorg. Med. Chem., 12, 159-170.
[Specker 2006] Specker, E.; Boettcher, J.; Brass, S.; Heine, A.; Lilie, H.; Schoop, A.; Mueller, G.; Griebenow, N.; Klebe, G. Unexpected novel binding mode of pyrrolidine-based aspartyl protease inhibitors: design, synthesis and crystal structure in complex with HIV protease (2006), ChemMedChem, 1, 106-117.
[Tie 2005] Tie, Y.; Boross, P.I.; Wang, Y.F.; Gaddis, L.; Liu, F.; Chen, X.; Tozser, J.; Harrison, R.W.; Weber, I.T. Molecular basis for substrate recognition and drug resistance from 1.1 to 1.6 angstroms resolution crystal structures of HIV-1 protease mutants with substrate analogs (2005), FEBS J., 272, 5265-5277.
[Dunn 2004] Dunn, B.M. Human immunodeficiency virus 2 retropepsin (2004), Handbook of Proteolytic Enzymes (Barrett, A. J. ; Rowlings, N. D. ; Woessner, J. F. , eds. ), 1, 154-157.
[Surleraux 2005] Surleraux, D.L.; de Kock, H.A.; Verschueren, W.G.; Pille, G.M.; Maes, L.J.; Peeters, A.; Vendeville, S.; De Meyer, S.; Azijn, H.; Pauwels, R.; de Bethune, M.P.; King, N.M.; Prabu-Jeyabalan, M.; Schiffer, C.A.; Wigerinck, P.B. Design of HIV-1 protease inhibitors active on multidrug-resistant virus (2005), J. Med. Chem., 48, 1965-1973.
[Skalova 2006] Skalova, T.; Dohnalek, J.; Duskova, J.; Petrokova, H.; Hradilek, M.; Soucek, M.; Konvalinka, J.; Hasek, J. HIV-1 protease mutations and inhibitor modifications monitored on a series of complexes. Structural basis for the effect of the A71V mutation on the active site (2006), J. Med. Chem., 49, 5777-5784.
[Tie 2004] Tie, Y.; Boross, P.I.; Wang, Y.F.; Gaddis, L.; Hussain, A.K.; Leshchenko, S.; Ghosh, A.K.; Louis, J.M.; Harrison, R.W.; Weber, I.T. High resolution crystal structures of HIV-1 protease with a potent non-peptide inhibitor (UIC-94017) active against multi-drug-resistant clinical strains (2004), J. Mol. Biol., 338, 341-352.
[Liu 2005] Liu, F.; Boross, P.I.; Wang, Y.F.; Tozser, J.; Louis, J.M.; Harrison, R.W.; Weber, I.T. Kinetic, stability, and structural changes in high-resolution crystal structures of HIV-1 protease with drug-resistant mutations L24I, I50V, and G73S (2005), J. Mol. Biol., 354, 789-800.
[Liu 2006] Liu, F.; Kovalevsky, A.Y.; Louis, J.M.; Boross, P.I.; Wang, Y.F.; Harrison, R.W.; Weber, I.T. Mechanism of drug resistance revealed by the crystal structure of the unliganded HIV-1 protease with F53L mutation (2006), J. Mol. Biol., 358, 1191-1199.
[Shuman 2004] Shuman, C.F.; Haemaelaeinen, M.D.; Danielson, U.H. Kinetic and thermodynamic characterization of HIV-1 protease inhibitors (2004), J. Mol. Recognit., 17, 106-119.
[Bagossi 2005] Bagossi, P.; Sperka, T.; Feher, A.; Kadas, J.; Zahuczky, G.; Miklossy, G.; Boross, P.; Toezser, J. Amino acid preferences for a critical substrate binding subsite of retroviral proteases in type 1 cleavage sites (2005), J. Virol., 79, 4213-4218.
[Kovalskyy 2005] Kovalskyy, D.; Dubyna, V.; Mark, A.E.; Kornelyuk, A. A molecular dynamics study of the structural stability of HIV-1 protease under physiological conditions: the role of Na+ ions in stabilizing the active site (2005), Proteins, 58, 450-458.
[Ozer 2006] Ozer, N.; Haliloglu, T.; Schiffer, C.A. Substrate specificity in HIV-1 protease by a biased sequence search method (2006), Proteins, 64, 444-456.
[Kozisek 2008] Kozisek, M.; Saskova, K.G.; Rezacova, P.; Brynda, J.; van Maarseveen, N.M.; De Jong, D.; Boucher, C.A.; Kagan, R.M.; Nijhuis, M.; Konvalinka, J. Ninety-nine is not enough: molecular characterization of inhibitor resistant HIV-1 protease mutants with insertions in the flap region (2008), J. Virol., 82, 5869-5878.
[Das 2006] Das, A.; Prashar, V.; Mahale, S.; Serre, L.; Ferrer, J.L.; Hosur, M.V. Crystal structure of HIV-1 protease in situ product complex and observation of a low-barrier hydrogen bond between catalytic aspartates (2006), Proc. Natl. Acad. Sci. USA, 103, 18464-18469.
[Thomas 2006] Thomas, J.A.; Shulenin, S.; Coren, L.V.; Bosche, W.J.; Gagliardi, T.D.; Gorelick, R.J.; Oroszlan, S. Characterization of human immunodeficiency virus type 1 (HIV-1) containing mutations in the nucleocapsid protein at a putative HIV-1 protease cleavage site (2006), Virology, 354, 261-270.
[Eizert 2008] Eizert, H.; Bander, P.; Bagossi, P.; Sperka, T.; Miklossy, G.; Boross, P.; Weber, I.T.; Toezser, J. Amino acid preferences of retroviral proteases for amino-terminal positions in a type 1 cleavage site (2008), J. Virol., 82, 10111-10117.
[Dumans 2009] Dumans, A.T.; Barreto, C.C.; Santos, A.F.; Arruda, M.; Sousa, T.M.; Machado, E.S.; Sabino, E.C.; Brindeiro, R.M.; Tanuri, A.; Duarte, A.J.; Soares, M.A. Distinct resistance mutation and polymorphism acquisition in HIV-1 protease of subtypes B and F1 from children and adult patients under virological failure (2009), Infect. Genet. Evol., 9, 62-70.
[Gonzalez 2008] Gonzalez, L.M.; Santos, A.F.; Abecasis, A.B.; Van Laethem, K.; Soares, E.A.; Deforche, K.; Tanuri, A.; Camacho, R.; Vandamme, A.M.; Soares, M.A. Impact of HIV-1 protease mutations A71V/T and T74S on M89I/V-mediated protease inhibitor resistance in subtype G isolates (2008), J. Antimicrob. Chemother., 61, 1201-1204.
[Liu 2008] Liu, F.; Kovalevsky, A.Y.; Tie, Y.; Ghosh, A.K.; Harrison, R.W.; Weber, I.T. Effect of flap mutations on structure of HIV-1 protease and inhibition by saquinavir and darunavir (2008), J. Mol. Biol., 381, 102-115.
[Boettcher 2008] Boettcher, J.; Blum, A.; Heine, A.; Diederich, W.E.; Klebe, G. Structural and kinetic analysis of pyrrolidine-based inhibitors of the drug-resistant Ile84Val mutant of HIV-1 protease (2008), J. Mol. Biol., 383, 347-357.
[Bandaranayake 2008] Bandaranayake, R.M.; Prabu-Jeyabalan, M.; Kakizawa, J.; Sugiura, W.; Schiffer, C.A. Structural analysis of human immunodeficiency virus type 1 CRF01_AE protease in complex with the substrate p1-p6 (2008), J. Virol., 82, 6762-6766.
[Emmons 2008] Emmons, T.L.; Shuck, M.E.; Babcock, M.S.; Holloway, J.S.; Leone, J.W.; Durbin, J.D.; Paddock, D.J.; Prince, D.B.; Heinrikson, R.L.; Fischer, H.D.; Bienkowski, M.J.; Benson, T.E.; Tomasselli, A.G. Large-scale purification of human BACE expressed in mammalian cells and removal of the prosegment with HIV-1 protease to improve crystal diffraction (2008), Protein Pept. Lett., 15, 119-130.
[Chang 2010] Chang, M.W.; Giffin, M.J.; Muller, R.; Savage, J.; Lin, Y.C.; Hong, S.; Jin, W.; Whitby, L.R.; Elder, J.H.; Boger, D.L.; Torbett, B.E. Identification of broad-based HIV-1 protease inhibitors from combinatorial libraries (2010), Biochem. J., 429, 527-532.
[Genoni 2010] Genoni, A.; Morra, G.; Merz, K.M.; Colombo, G. Computational study of the resistance shown by the subtype B/HIV-1 protease to currently known inhibitors (2010), Biochemistry, 49, 4283-4295.
[Jochim 2009] Jochim, A.L.; Miller, S.E.; Angelo, N.G.; Arora, P.S. Evaluation of triazolamers as active site inhibitors of HIV-1 protease (2009), Bioorg. Med. Chem. Lett., 19, 6023-6026.
[Waibel 2009] Waibel, M.; Pitrat, D.; Hasserodt, J. On the inhibition of HIV-1 protease by hydrazino-ureas displaying the N-->C=O interaction (2009), Bioorg. Med. Chem., 17, 3671-3679.
[Bonini 2010] Bonini, C.; Chiummiento, L.; De Bonis, M.; Di Blasio, N.; Funicello, M.; Lupattelli, P.; Pandolfo, R.; Tramutola, F.; Berti, F. Synthesis of new thienyl ring containing HIV-1 protease inhibitors: promising preliminary pharmacological evaluation against recombinant HIV-1 proteases (2010), J. Med. Chem., 53, 1451-1457.
[Mahalingam 2010] Mahalingam, A.K.; Axelsson, L.; Ekegren, J.K.; Wannberg, J.; Kihlstroem, J.; Unge, T.; Wallberg, H.; Samuelsson, B.; Larhed, M.; Hallberg, A. HIV-1 protease inhibitors with a transition-state mimic comprising a tertiary alcohol: improved antiviral activity in cells (2010), J. Med. Chem., 53, 607-615.
[Castello 2009] Castello, A.; Franco, D.; Moral-Lopez, P.; Berlanga, J.J.; Alvarez, E.; Wimmer, E.; Carrasco, L. HIV- 1 protease inhibits Cap- and poly(A)-dependent translation upon eIF4GI and PABP cleavage (2009), PLoS ONE, 4, e7997.
[Lentini 2010] Lentini, A.; Tabolacci, C.; Melino, S.; Provenzano, B.; Beninati, S. Post-translational modification of glutamine and lysine residues of HIV-1 aspartyl protease by transglutaminase increases its catalytic activity (2010), Biochem. Biophys. Res. Commun., 393, 546-550.
[Newell 2011] Newell, N.E. Cascade detection for the extraction of localized sequence features; specificity results for HIV-1 protease and structure-function results for the Schellman loop (2011), Bioinformatics, 27, 3415-3422.
[Deng 2011] Deng, N.J.; Zheng, W.; Gallicchio, E.; Levy, R.M. Insights into the dynamics of HIV-1 protease: a kinetic network model constructed from atomistic simulations (2011), J. Am. Chem. Soc., 133, 9387-9394.
[Ali 2010] Ali, A.; Reddy, G.S.; Nalam, M.N.; Anjum, S.G.; Cao, H.; Schiffer, C.A.; Rana, T.M. Structure-based design, synthesis, and structure-activity relationship studies of HIV-1 protease inhibitors incorporating phenyloxazolidinones (2010), J. Med. Chem., 53, 7699-7708.
[Ozen 2011] Ozen, A.; Haliloglu, T.; Schiffer, C.A. Dynamics of preferential substrate recognition in HIV-1 protease: redefining the substrate envelope (2011), J. Mol. Biol., 410, 726-744.
[He 2011] He, M.; Yang, N.; Sun, C.; Yao, X.; Yang, M. Modification and biological evaluation of novel 4-hydroxy-pyrone derivatives as non-peptidic HIV-1 protease inhibitors (2011), Med. Chem. Res., 20, 200-209.
[Tie 2012] Tie, Y.; Wang, Y.F.; Boross, P.I.; Chiu, T.Y.; Ghosh, A.K.; Tozser, J.; Louis, J.M.; Harrison, R.W.; Weber, I.T. Critical differences in HIV-1 and HIV-2 protease specificity for clinical inhibitors (2012), Protein Sci., 21, 339-350.
[Ishima 2010] Ishima, R.; Gong, Q.; Tie, Y.; Weber, I.; Louis, J. Highly conserved glycine 86 and arginine 87 residues contribute differently to the structure and activity of the mature HIV-1 protease (2010), Proteins, 78, 1015-1025.
[Agniswamy 2019] Agniswamy, J.; Kneller, D.W.; Brothers, R.; Wang, Y.F.; Harrison, R.W.; Weber, I.T. Highly drug-resistant HIV-1 protease mutant PRS17 shows enhanced binding to substrate analogues (2019), ACS Omega, 4, 8707-8719 .
[Windsor 2018] Windsor, I.W.; Raines, R.T. A substrate selected by phage display exhibits enhanced side-chain hydrogen bonding to HIV-1 protease (2018), Acta Crystallogr. Sect. D, 74, 690-694 .
[Palese 2017] Palese, L.L. Conformations of the HIV-1 protease A crystal structure data set analysis (2017), Biochim. Biophys. Acta, 1865, 1416-1422 .
[Laco 2015] Laco, G.S. HIV-1 protease substrate-groove Role in substrate recognition and inhibitor resistance (2015), Biochimie, 118, 90-103 .
[Cong 2018] Cong, Y.; Li, Y.; Jin, K.; Zhong, S.; Zhang, J.Z.H.; Li, H.; Duan, L. Exploring the reasons for decrease in binding affinity of HIV-2 against HIV-1 protease complex using interaction entropy under polarized force field (2018), Front. Chem., 6, 380 .
[Hu 2020] Hu, L.; Hu, P.; Yuan, X.; Luo, X.; You, Z.H. Incorporating the coevolving information of substrates in predicting HIV-1 protease cleavage sites (2020), IEEE/ACM Trans. Comput. Biol. Bioinform., 17, 2017-2028.
[Gerlits 2017] Gerlits, O.; Keen, D.A.; Blakeley, M.P.; Louis, J.M.; Weber, I.T.; Kovalevsky, A. Room temperature neutron crystallography of drug resistant HIV-1 protease uncovers limitations of X-ray structural analysis at 100 K (2017), J. Med. Chem., 60, 2018-2025 .
[Potempa 2018] Potempa, M.; Lee, S.K.; Kurt Yilmaz, N.; Nalivaika, E.A.; Rogers, A.; Spielvogel, E.; Carter, C.W.; Schiffer, C.A.; Swanstrom, R. HIV-1 protease uses bi-specific S2/S2 subsites to optimize cleavage of two classes of target sites (2018), J. Mol. Biol., 430, 5182-5195 .
[Lv 2017] Lv, Y.; Li, J.; Fang, J.; Jiao, X.; Yan, L.; Shan, B. Systematic profiling of substrate binding response to multidrug-resistant mutations in HIV-1 protease Implication for combating drug resistance (2017), J. Mol. Graph. Model., 74, 83-88 .
[Olajuyigbe 2016] Olajuyigbe, F.M.; Demitri, N.; De Zorzi, R.; Geremia, S. Developing HIV-1 protease inhibitors through stereospecific reactions in protein crystals (2016), Molecules, 21, 1458 .
[Deshmukh 2017] Deshmukh, L.; Tugarinov, V.; Louis, J.M.; Clore, G.M. Binding kinetics and substrate selectivity in HIV-1 protease-Gag interactions probed at atomic resolution by chemical exchange NMR (2017), Proc. Natl. Acad. Sci. USA, 114, E9855-E9862 .
[Yu 2015] Yu, Y.; Wang, J.; Shao, Q.; Shi, J.; Zhu, W. Effects of drug-resistant mutations on the dynamic properties of HIV-1 protease and inhibition by amprenavir and darunavir (2015), Sci. Rep., 5, 10517 .
[Triki 2018] Triki, D.; Billot, T.; Visseaux, B.; Descamps, D.; Flatters, D.; Camproux, A.C.; Regad, L. Exploration of the effect of sequence variations located inside the binding pocket of HIV-1 and HIV-2 proteases (2018), Sci. Rep., 8, 5789 .